Fexofenadine H1-Antihistamine Action (SMP0060218, PW061167)

Organism: Homo sapiens
Category: Metabolite Pathway / Drug Action

Description:
Fexofenadine is a second-generation piperidine H1-antihistamine. It has also been labeled as a third-generation antihistamine because it is developed from a second-generation antihistamine (terfenadine). H1-antihistamines interfere with the agonist action of histamine at the H1 receptor and are administered to attenuate inflammatory process in order to treat conditions such as allergic rhinitis, allergic conjunctivitis, and urticaria. Reducing the activity of the NF-κB immune response transcription factor through the phospholipase C and the phosphatidylinositol (PIP2) signalling pathways also decreases antigen presentation and the expression of pro-inflammatory cytokines, cell adhesion molecules, and chemotactic factors. Furthermore, lowering calcium ion concentration leads to increased mast cell stability which reduces further histamine release. First-generation antihistamines readily cross the blood-brain barrier and cause sedation and other adverse central nervous system (CNS) effects (e.g. nervousness and insomnia). Second-generation antihistamines are more selective for H1-receptors of the peripheral nervous system (PNS) and do not cross the blood-brain barrier. Consequently, these newer drugs elicit fewer adverse drug reactions.

Proteins:
Gβ (GNB1, P62873); Protein kinase C beta type (PRKCB, P05771); Inositol 1,4,5-trisphosphate receptor type 1 (ITPR1, Q14643); Guanine nucleotide-binding protein G(q) subunit alpha (GNAQ, P50148); 1-phosphatidylinositol 4,5-bisphosphate phosphodiesterase beta-1 (PLCB1, Q9NQ66); Gγ (GNG2, P59768); Nuclear factor NF-kappa-B p105 subunit (NFKB1, P19838); Histamine H1 receptor (HRH1, P35367)

Metabolites:
1,2-diacyl-sn-glycerol; Calcium; Fexofenadine; Guanosine diphosphate; Guanosine triphosphate; Histamine; Inositol 1,4,5-trisphosphate; Water; phosphatidylinositol 4,5-bisphosphate

Steps:
1. Transport: Calcium [Endoplasmic Reticulum] => Calcium [Cytoplasm]; transporter: Inositol 1,4,5-trisphosphate receptor type 1 (ITPR1)
2. Histamine H1 receptor (Homo sapiens)_Gαq (Homo sapiens)_Guanosine diphosphate_Gβγ (Homo sapiens) (HRH1, GNAQ, GNB1, GNG2) => Histamine_Histamine H1 receptor (Homo sapiens) (HRH1) + Guanosine triphosphate_Gαq (Homo sapiens) (GNAQ) + Gβγ (GNB1, GNG2); in Cell Membrane
3. Water + phosphatidylinositol 4,5-bisphosphate => 1,2-diacyl-sn-glycerol + Inositol 1,4,5-trisphosphate; enzyme: 1-phosphatidylinositol 4,5-bisphosphate phosphodiesterase beta-1 (PLCB1); in Cell Membrane

Regulation:
[Guanosine triphosphate:Gαq] activates (+) Phospholipase C, beta 1
Histamine activates (+) [Histamine H1 receptor:Gαq:Guanosine diphosphate:Gβγ]
1,2-Diacyl-sn-glycerol activates (+) protein kinase C beta
Inositol 1,4,5-trisphosphate activates (+) Inositol 1,4,5-trisphosphate receptor type 1 (ITPR1)
protein kinase C beta activates (+) Nuclear factor NF-kappa-B p105 subunit (NFKB1)
Calcium activates (+) protein kinase C beta
Fexofenadine inhibits (-) [Histamine:Histamine H1 receptor]

Linked pathways:
Mast Cells Release Histamine via Histamine

References:
PMID 22035879, PMID 7913608, PMID 2174351, PMID 11118617, PMID 10760467, PMID 9628581, PMID 27108799, PMID 3095147, PMID 16710414, PMID 10833460, PMID 17974005